Curated chemical-gene interactions, Comparative Toxicogenomics Database
Organism: Homo sapiens

Effects on cell and tissue processes:
- the compound analog results in increased angiogenesis, in Human Umbilical Vein Endothelial Cells (PMID 25380349)
- the compound analog results in increased tube formation, in Human Umbilical Vein Endothelial Cells (PMID 25380349)
- oxidized-L-alpha-1-palmitoyl-2-arachidonoyl-sn-glycero-3-phosphorylcholine inhibits the reaction [the compound analog results in increased tube formation], in Human Umbilical Vein Endothelial Cells (PMID 25380349)
- TLR2 mutant form inhibits the reaction [the compound analog results in increased tube formation], in Human Umbilical Vein Endothelial Cells (PMID 25380349)

Compound: 1,2-dipalmitoyl-3-phosphatidylethanolamine (MeSH C007510)
